Mixed Lineage Kinase 3 Mediates the Induction of CXCL10 by a STAT1-Dependent Mechanism during Hepatocyte Lipotoxicity
Mixed Lineage Kinase 3 Mediates the Induction of CXCL10 by a STAT1-Dependent Mechanism during Hepatocyte Lipotoxicity. Kyoko Tomita, et al. J Cell Biochem. ;118(10):3249-3259. PMC5550329, Figure 6

MLK3 mediates CXCL10 induction during hepatocyte lipotoxicity by triggering a MAPK signaling pathway that induces the activating phosphorylation of MKK3/6, p38 resulting in STAT1 phosphorylation at Ser727, and its nuclear localization. Phospho-Ser727 STAT1 binds to and activates the CXCL10 gene promoter. These events lead to transcriptional upregulation of CXCL10. We employed both genetic and pharmacological inhibition as indicated in the figure to demonstrate the sequence of events in the signaling cascade, and to test our hypothesis in a loss of function paradigm.

Candidate Homo sapiens genes, from OCR of the figure and alias matching: MAPK8, MAPK3, STAT1, MAPK1, MAPK9, MAPK10, MAPK13, MAPK11, CXCL10, MAPK14, MAPK12, MAP2K3, MAP3K11, MAP2K6
